AT2G01690, VAC 14-like protein (Arabidopsis thaliana)
=====================================================

Lipid-related gene in the LIPID MAPS Proteome Database (LMP011160). Gene ID 814698. UniProt Q9ZU97, F4IPA6.

Synonyms: T8O11.14; T8O11_14
GO process: regulation of lipid kinase activity (IEA)
GO component: vacuolar membrane (IDA)
Domains: Armadillo-like helical; Armadillo-type fold; HEAT, type 2; Vacuolar protein 14 C-terminal Fig4-binding domain; Vacuole morphology and inheritance protein 14